Reaction: AH2 (MNXM1102421) + selenite (MNXM1157) = hydrogenselenide (MNXM1368697) + A (MNXM35) + H2O (WATER)
Not balanced or not checked.
Compounds:
- AH2 (MNXM1102421; seedM:cpd11610)
- selenite (MNXM1157; chebi:18212), O3Se, charge -2, SMILES O=[Se]([O-])[O-]
- hydrogenselenide (MNXM1368697; chebi:29317), HSe, charge -1, SMILES [H][Se-]
- A (MNXM35; chebi:13193), H4*, charge 0, SMILES [H][*]([H])([H])[H]
- H2O (WATER; mnx:WATER), H2O, charge 0, SMILES [H]O[H]

The same reaction in each source database:
- ModelSEED: H2O + Selenide + A = Selenite + AH2

Names: Hydrogen-selenide:(acceptor) oxidoreductase
EC numbers: 1.8.99.1 (Deleted entry)
Source identifiers: ModelSEED rxn06419
MetaNetX MNXR135244
